# SLAM
Organism: Homo sapiens
Source: ICELLNET, subfamily

Members (6):
1. CD2, CD244, CD48, CD84, SLAMF1, SLAMF6